(GlcNAc)1(Ino-P)1 (cpd21597) in ModelSEED biochemistry

KEGG G00143

Formed in:
- UDP-N-acetylglucosamine + Phosphatidylinositol <=> UDP + (GlcNAc)1(Ino-P)1 (rxn31479)
Consumed in:
- H2O + (GlcNAc)1(Ino-P)1 <=> Acetate + (GlcN)1(Ino-P)1 (rxn39529)